SynGO synapse annotation of Ror2
GO-CAM causal activity model. Organism: Rattus norvegicus.
Rationale: Fig.3: "Knockdown of ROR2 decreases density and morphological maturation of dendritic spines" Fig.4: "Effects of overexpression of wild-type and dominant negative ROR2 constructs on dendritic spine density and morphology". Experimental description: - " Primary cultures of hippocampal neurons were prepared according to the protocol described by Brewer et al. (1993). Briefly, hippocampus of 18-d-old Sprague-Dawley rat embryos were dissected ..." - Overexpressed ROR2 is of mouse species: "The expression vectors pcDNA3-mROR2wt-FLAG, pcDNA3-mROR2ΔCRD-FLAG, pcDNA3-mROR2KD-FLAG and pcDNA3-mROR2ΔCt-FLAG, w..."
Gene products: Ror2

Annotated activities:
1. activity of Ror2 [RNAi, cell-based assay, confocal microscopy, over expression analysis: PMID 26003414]
   part of: regulation of postsynapse organization (occurs in glutamatergic synapse (part of hippocampal formation)) [PMID 26003414]